Organism: Nitrobacter winogradskyi (strain ATCC 25391 / DSM 10237 / CIP 104748 / NCIMB 11846 / Nb-255)

Sub-pathway: L-isoleucine from 2-oxobutanoate
Step 2 of 4: Ketol-acid reductoisomerase (NADP(+)), gene ilvC (Nwi_2341), UniProt Q3SQ46, EC 1.1.1.86
  (2R)-2,3-dihydroxy-3-methylbutanoate + NADP(+) = (2S)-2-acetolactate + NADPH + H(+) [RHEA:22068]
  (2R,3R)-2,3-dihydroxy-3-methylpentanoate + NADP(+) = (S)-2-ethyl-2-hydroxy-3-oxobutanoate + NADPH + H(+) [RHEA:13493]
  Cofactors: Mg(2+)
  Evidence for the pathway: by sequence model
Step 3 of 4: Dihydroxy-acid dehydratase, gene ilvD (Nwi_0213), UniProt Q3SW60, EC 4.2.1.9
  (2R)-2,3-dihydroxy-3-methylbutanoate => 3-methyl-2-oxobutanoate + H2O [RHEA:24809]
  (2R,3R)-2,3-dihydroxy-3-methylpentanoate => (S)-3-methyl-2-oxopentanoate + H2O [RHEA:27694]
  Cofactors: [2Fe-2S] cluster, Mg(2+)
  Function: Functions in the biosynthesis of branched-chain amino acids. Catalyzes the dehydration of (2R,3R)-2,3-dihydroxy-3-methylpentanoate (2,3-dihydroxy-3-methylvalerate) into 2-oxo-3-methylpentanoate (2-oxo-3-methylvalerate) and of (2R)-2,3-dihydroxy-3-methylbutanoate (2,3-dihydroxyisovalerate) into 2-oxo-3-methylbutanoate (2-oxoisovalerate), the penultimate precursor to L-isoleucine and L-valine, respectively.
  Evidence for the pathway: by sequence model

Pathway: L-isoleucine biosynthesis (amino-acid biosynthesis) in Nitrobacter winogradskyi (strain ATCC 25391 / DSM 10237 / CIP 104748 / NCIMB 11846 / Nb-255).
